Category: Zinc-containing alcohol dehydrogenase
Organism: Homo sapiens
Source: UniProt family, family

Members (16):
- ADH1A, ADH1B, ADH1C, ADH4, ADH5, ADH6, ADH7, CRYZ, CRYZL1, MECR, PTGR3, RTN4IP1, SORD, TP53I3, VAT1, VAT1L